Pyruvate kinase (gene PKM2, UniProt Q504U3, HMDBP08963, locus 15q22)

Organism: Homo sapiens
General function: Involved in magnesium ion binding
Specific function: ATP + pyruvate = ADP + phosphoenolpyruvate
Domains: PK (PF00224), PK_C (PF02887)

Associated metabolites:
Potassium

Gene Ontology:
Function: cation binding; pyruvate kinase activity; potassium ion binding; alkali metal ion binding; magnesium ion binding; ion binding; metal ion binding; binding; catalytic activity; transferase activity; transferase activity, transferring phosphorus-containing groups; kinase activity
Process: hexose metabolic process; glucose metabolic process; glucose catabolic process; glycolysis; monosaccharide metabolic process; alcohol metabolic process; metabolic process; small molecule metabolic process

References:
PMID 15489334